MNXR161037: Phospholipase A2(C16:0,C18:2)

Reaction: Lysophosphatidyl choline(plasmodium,C16:0) + (9Z,12Z)-octadecadienoate = Phosphatidyl choline(plasmodium,C16:0,C18:2) + H2O
Not balanced or not checked.
Compounds:
- Lysophosphatidyl choline(plasmodium,C16:0) (MNXM1093302; biggM:lpchol_pf_16_0)
- (9Z,12Z)-octadecadienoate (MNXM1108069; chebi:30245), C18H31O2, charge -1, SMILES CCCCC/C=C\C/C=C\CCCCCCCC(=O)[O-]
- Phosphatidyl choline(plasmodium,C16:0,C18:2) (MNXM1093828; biggM:pchol_pf_16_0_18_2)
- H2O (WATER; mnx:WATER), H2O, charge 0, SMILES [H]O[H]

The same reaction in each source database:
- BiGG PLA2_2_16_0_18_4 (Phospholipase A2(C16:0,C18:2)): H+ + Linoleic acid (all cis C18:2) n-6 + Lysophosphatidyl choline(plasmodium,C16:0) = H2O H2O + Phosphatidyl choline(plasmodium,C16:0,C18:2)
